Reaction: (S)-linalool + NADP(+) = (2E)-geranial + H(+) + NADPH
Mass and charge balanced.
Compounds:
- (S)-linalool (MNXM1106990; chebi:98), C10H18O, charge 0, SMILES C=C[C@@](C)(O)CCC=C(C)C
- NADP(+) (MNXM5; chebi:58349), C21H25N7O17P3, charge -3, SMILES NC(=O)C1=CC=C[N+]([C@@H]2O[C@H](COP(=O)([O-])OP(=O)([O-])OC[C@H]3O[C@@H](N4C=NC5=C4N=CN=C5N)[C@H](OP(=O)([O-])[O-])[C@@H]3O)[C@@H](O)[C@H]2O)=C1
- (2E)-geranial (MNXM1368412; chebi:16980), C10H16O, charge 0, SMILES CC(C)=CCC/C(C)=C/C=O
- H(+) (MNXM1; mnx:PROTON), H, charge 1, SMILES [H+]
- NADPH (MNXM738702; chebi:57783), C21H26N7O17P3, charge -4, SMILES NC(=O)C1=CN([C@@H]2O[C@H](COP(=O)([O-])OP(=O)([O-])OC[C@H]3O[C@@H](N4C=NC5=C4N=CN=C5N)[C@H](OP(=O)([O-])[O-])[C@@H]3O)[C@@H](O)[C@H]2O)C=CC1

The same reaction in each source database:
- ModelSEED: NADP + (+)-Linalool = NADPH + H+ + Geranial

Names: alcohol dehydrogenase [NAD(P)+]; ALCOHOL-DEHYDROGENASE-NADP+-RXN.c.metaexp.CPD-8997_GERANIAL_NADP_NADPH; alcohol dehydrogenase [NAD(P)]; alcohol:NAD(P)+ oxidoreductase; aldehyde reductase (NADPH/NADH); retinal reductase; alcohol dehydrogenase [NAD(P)(+)]
EC numbers: 1.1.1.71 (alcohol dehydrogenase [NAD(P)(+)])
Source identifiers: ModelSEED rxn36310
MetaNetX MNXR181636
